Possible Homo sapiens genes, matched automatically to the figure's text: JAK2, STAT3, KEAP1, TNF, TLR4, MYD88, IRAK1, TRAF6

Caption: 1,2,3,4,6-penta-O-galloyl-β-D-glucose (PGG) ameliorates diabetic nephropathy by inhibiting the Janus kinase 2 (JAK2)/signal transducer and activator of transcription 3 (STAT3) cascade through activation of nuclear factor erythroid 2-related factor 2 (Nrf2)/heme oxygenase-1 (HO-1) signaling. PGG ameliorates inflammatory bowel disease by inhibiting the myeloid differentiation factor-88 (MyD88)/nuclear factor-kappa B (NF-κB) pathway. AGEs: advanced glycation end-products; RAGE: receptor for advanced glycation end-products; NADPH: nicotinamide adenine dinucleotide phosphate; ROS: reactive oxygen species; Keap1: Kelch-like ECH-associated protein 1; IL-1β: interleukin-1β; TNF-α: tumor necrosis factor alpha; LPS: lipopolysaccharide; TLR4: Toll-like receptor 4; IRAK-4: IL-1 receptor-associated kinase 4; TRAF6: TNF receptor-associated factor 6; TAK1: transforming growth factor-beta (TGF-β)-activated kinase 1; IKKα: inhibitor of NF-κB (IκB) kinase subunit alpha; NEMO: NF-κB essential modulator
Paper: The correlation between characteristics and pharmacological effects of monoterpene glycosides and tannins in Radix Paeoniae Alba. Qitong Zheng, et al. J Pharm Anal. 2026 Mar;16(3). PMC13018857, F9
Pathway figure: Correlation between characteristics and pharmacological effects of monoterpene glycosides and tannins in Radix Paeoniae Alba
